MNXR198826: reaction in the MetaNetX namespace

Reaction: 4-hydroxynonanal (MNXM1119315) + NADP(+) (MNXM5) = (E)-4-hydroxynon-2-enal (MNXM1371961) + H(+) (MNXM1) + NADPH (MNXM738702)
Mass and charge balanced.
Compounds:
- 4-hydroxynonanal (MNXM1119315; chebi:156112), C9H18O2, charge 0, SMILES CCCCCC(O)CCC=O
- NADP(+) (MNXM5; chebi:58349), C21H25N7O17P3, charge -3, SMILES NC(=O)C1=CC=C[N+]([C@@H]2O[C@H](COP(=O)([O-])OP(=O)([O-])OC[C@H]3O[C@@H](N4C=NC5=C4N=CN=C5N)[C@H](OP(=O)([O-])[O-])[C@@H]3O)[C@@H](O)[C@H]2O)=C1
- (E)-4-hydroxynon-2-enal (MNXM1371961; chebi:58968), C9H16O2, charge 0, SMILES CCCCCC(O)/C=C/C=O
- H(+) (MNXM1; mnx:PROTON), H, charge 1, SMILES [H+]
- NADPH (MNXM738702; chebi:57783), C21H26N7O17P3, charge -4, SMILES NC(=O)C1=CN([C@@H]2O[C@H](COP(=O)([O-])OP(=O)([O-])OC[C@H]3O[C@@H](N4C=NC5=C4N=CN=C5N)[C@H](OP(=O)([O-])[O-])[C@@H]3O)[C@@H](O)[C@H]2O)C=CC1

The same reaction in each source database:
- Rhea 64736: 4-hydroxynonanal + NADP(+) = (E)-4-hydroxynon-2-enal + NADPH + H(+)
